Tars2 (MGI:MGI:1919057)
Organism: Mus musculus
Type: Gene Ontology causal activity model

Other statements:
- Tars2 (located in mitochondrion) [PMID 18614015]